FAP7 (SGD:S000002325)
Organism: Saccharomyces cerevisiae S288C
Type: Gene Ontology causal activity model

Annotated activities:
- FAP7 has AMP kinase activity [direct assay: PMID 24823650]
- FAP7 has ATP hydrolysis activity [direct assay: PMID 24823650]
- FAP7 acts in maturation of SSU-rRNA from tricistronic rRNA transcript (SSU-rRNA, 5.8S rRNA, LSU-rRNA) [mutant phenotype: PMID 12837249]
- FAP7 acts in cellular response to oxidative stress [mutant phenotype: PMID 10692169]
Other statements:
- FAP7 (located in cytoplasm) [mutant phenotype: PMID 16287850]
- FAP7 (located in cytoplasmic stress granule) [high throughput direct assay: PMID 26777405]
- FAP7 (located in nucleus) [direct assay: PMID 10692169]
- maturation of SSU-rRNA from tricistronic rRNA transcript (SSU-rRNA, 5.8S rRNA, LSU-rRNA)